Candidate Homo sapiens genes, from OCR of the figure and alias matching: PTCH1, SMO, SUFU

Caption: Hedgehog (HH) signaling pathways. The pathway is inactive in the absence of HH ligands or activating mutations. Active HH signaling occurs with ligand binding, PTCH1/2 mutations (loss of function, red X) or SMO mutations (gain of function, yellow X). Activate HH signaling leads to GLI-regulated transcription and in tumors can lead to increased proliferation and tumorigenicity
Paper: Molecular Signaling in Benign Odontogenic Neoplasia Pathogenesis. Hope M. Amm, et al. Curr Oral Health Rep. 2016 Jun;3(2):82-92. PMC4988688, F2
Pathway figure: Hedgehog (HH) signaling pathways
